Decrease, Fatty acid beta-oxidation leads to Increase, Mitochondrial dysfunction
Key event relationship 3159, AOP-Wiki
Upstream event: Decrease, Fatty acid beta-oxidation
Downstream event: Increase, Mitochondrial dysfunction

Part of:
- ERa inactivation alters mitochondrial functions and insulin signalling in skeletal muscle and leads to insulin resistance and metabolic syndrome (AOP 497)